Reaction: NADH + (2E)-4-hydroxy-3-methylbut-2-enyl diphosphate = dimethylallyl diphosphate + NAD(+)
Not balanced or not checked.

The same reaction in each source database:
- ModelSEED: NADH + 1-Hydroxy-2-methyl-2-butenyl 4-diphosphate = NAD + DMAPP

Names: RXN0-884-(NAD); reac_1169

Source identifiers: ModelSEED rxn30993
MetaNetX MNXR179560
